RHEA:62952: (1S,7R,8R,14S)-15,17-diazatetracyclo[12.2.2.1(3,7).1(8,12)]icosa-3(20),12(19)-diene-6,9-dione + S-adenosyl-L-methionine = herquline C + S-adenosyl-L-homocysteine + H(+)

Participants:
- (1S,7R,8R,14S)-15,17-diazatetracyclo[12.2.2.1(3,7).1(8,12)]icosa-3(20),12(19)-diene-6,9-dione [(1S,7R,8R,14S)-6,9-dioxo-15,17-diazatetracyclo[12.2.2.13,7.18,12]icosa-3(20),12(19)-dien-15-ium]: CHEBI:146146; formula C18H25N2O2, charge 1; SMILES O=C1CCC2=C[C@@H]1[C@H]1C=C(CCC1=O)C[C@H]1CN[C@H](C[NH2+]1)C2
- S-adenosyl-L-methionine [S-adenosyl-L-methionine zwitterion]: CHEBI:59789; formula C15H23N6O5S, charge 1; SMILES C[S+](CC[C@H]([NH3+])C(=O)[O-])C[C@H]1O[C@@H](n2cnc3c(N)ncnc32)[C@H](O)[C@@H]1O
- herquline C [herquline C(1+)]: CHEBI:229730; formula C19H27N2O2, charge 1; SMILES CN1C[C@@H]2CC3=C[C@@H](C(=O)CC3)[C@H]3C=C(CCC3=O)C[C@H]1C[NH2+]2
- S-adenosyl-L-homocysteine [S-adenosyl-L-homocysteine zwitterion]: CHEBI:57856; formula C14H20N6O5S, charge 0; SMILES Nc1ncnc2c1ncn2[C@@H]1O[C@H](CSCC[C@H]([NH3+])C(=O)[O-])[C@@H](O)[C@H]1O
- H(+) [hydron]: CHEBI:15378; formula H, charge 1; SMILES [H+]
Reaction SMILES (left to right): [H][C@]12C=C(CCC1=O)C[C@H]1C[NH2+][C@H](CN1)CC1=C[C@@]2([H])C(=O)CC1.C[S+](CC[C@H]([NH3+])C(=O)[O-])C[C@H]1O[C@@H](N2C=NC3=C2N=CN=C3N)[C@H](O)[C@@H]1O>>[H][C@@]12CC3=C[C@@]([H])(C(=O)CC3)[C@@]3([H])C=C(CCC3=O)C[C@@]([H])(C[NH2+]1)N(C)C2.NC1=NC=NC2=C1N=CN2[C@@H]1O[C@H](CSCC[C@H]([NH3+])C(=O)[O-])[C@@H](O)[C@H]1O.[H+]
Status: approved, chemically balanced.
Comment: The compound herquline C (CHEBI:229730) was originally thought to be herquline B (Yu et al. 2016), but Cox et al. 2019 later showed it was actually herquline C.

Literature: PMID:30561198, PMID:27690412
